Organism: Clostridium pasteurianum

Sub-pathway: L-isoleucine from 2-oxobutanoate
Step 3 of 4: Dihydroxy-acid dehydratase, gene ilvD, UniProt P31959, EC 4.2.1.9
  (2R)-2,3-dihydroxy-3-methylbutanoate => 3-methyl-2-oxobutanoate + H2O [RHEA:24809]
  (2R,3R)-2,3-dihydroxy-3-methylpentanoate => (S)-3-methyl-2-oxopentanoate + H2O [RHEA:27694]
  Cofactors: [2Fe-2S] cluster, Mg(2+)
  Evidence for the pathway: by similarity

Pathway: L-isoleucine biosynthesis (amino-acid biosynthesis) in Clostridium pasteurianum.
